MNXR159075: Beta-ketoacyl CoA thiolase (6:1 3-oxo-(5Z))

Reaction: 3-oxo-(5Z)-hexenoyl-CoA (MNXM1091878) + CoA (MNXM727276) = acetyl-CoA (MNXM1104266) + vinylacetyl-CoA (MNXM2159)
Not balanced or not checked.
Compounds:
- 3-oxo-(5Z)-hexenoyl-CoA (MNXM1091878; biggM:3oh5coa)
- CoA (MNXM727276; chebi:57287), C21H32N7O16P3S, charge -4, SMILES CC(C)(COP(=O)([O-])OP(=O)([O-])OC[C@H]1O[C@@H](N2C=NC3=C2N=CN=C3N)[C@H](O)[C@@H]1OP(=O)([O-])[O-])[C@@H](O)C(=O)NCCC(=O)NCCS
- acetyl-CoA (MNXM1104266; chebi:57288), C23H34N7O17P3S, charge -4, SMILES CC(=O)SCCNC(=O)CCNC(=O)[C@H](O)C(C)(C)COP(=O)([O-])OP(=O)([O-])OC[C@H]1O[C@@H](N2C=NC3=C2N=CN=C3N)[C@H](O)[C@@H]1OP(=O)([O-])[O-]
- vinylacetyl-CoA (MNXM2159; chebi:57396), C25H36N7O17P3S, charge -4, SMILES C=CCC(=O)SCCNC(=O)CCNC(=O)[C@H](O)C(C)(C)COP(=O)([O-])OP(=O)([O-])OC[C@H]1O[C@@H](N2C=NC3=C2N=CN=C3N)[C@H](O)[C@@H]1OP(=O)([O-])[O-]

The same reaction in each source database:
- BiGG KAT61_3OXO5Z_m (Beta-ketoacyl CoA thiolase (6:1 3-oxo-(5Z))): Acetyl-CoA + Vinylacetyl-CoA = Coenzyme A + 3-oxo-(5Z)-hexenoyl-CoA
